EC 3.13.1.7: carbonyl sulfide hydrolase (BRENDA)
MetaCyc pathways: carbon disulfide oxidation I (anaerobic); carbon disulfide oxidation II (aerobic); carbon disulfide oxidation III (metazoa); thiocyanate degradation II

Protein in Acidithiobacillus thiooxidans: studied in [Smeulders 2013]
Natural substrates and products in Acidithiobacillus thiooxidans: carbonyl sulfide + H2O -> hydrogen sulfide + CO2 [Smeulders 2013]
Substrates and products in Acidithiobacillus thiooxidans: carbonyl disulfide + H2O -> carbonyl sulfide + CO2 [Smeulders 2013]; the enzyme cannot convert CO2 to HCO3- [Smeulders 2013]
KM in Acidithiobacillus thiooxidans: 0.014 mM for carbonyl sulfide (at pH 7.0 and 30°C) [Smeulders 2013]; 0.046 mM for carbonyl disulfide (at pH 7.0 and 30°C) [Smeulders 2013]; 0.074 mM for carbonyl sulfide (at pH 7.0 and 30°C) [Smeulders 2013]; 0.093 mM for carbonyl disulfide (at pH 7.0 and 30°C) [Smeulders 2013]
kcat/KM in Acidithiobacillus thiooxidans: 8400 mM-1 s-1 for carbonyl disulfide (at pH 7.0 and 30°C) [Smeulders 2013]; 11000 mM-1 s-1 for carbonyl sulfide (at pH 7.0 and 30°C) [Smeulders 2013]; 64000 mM-1 s-1 for carbonyl disulfide (at pH 7.0 and 30°C) [Smeulders 2013]; 160000 mM-1 s-1 for carbonyl sulfide (at pH 7.0 and 30°C) [Smeulders 2013]
Subunits in Acidithiobacillus thiooxidans: hexadecamer (octamer or hexadecamer) [Smeulders 2013]; octamer [Smeulders 2013]; octamer (octamer or hexadecamer) [Smeulders 2013]
Molecular weight in Acidithiobacillus thiooxidans: 192000 Da (octamer, gel filtration) [Smeulders 2013]; 384000 Da (hexadecamer, gel filtration) [Smeulders 2013]
Names used in Acidithiobacillus thiooxidans: COS hydrolase [Smeulders 2013]; CS2 hydrolase [Smeulders 2013]

Protein in Thiobacillus thioparus: cos (H1AAP2) [Ogawa 2013]; studied in [Ogawa 2017]
Natural substrates and products in Thiobacillus thioparus: carbonyl sulfide + H2O -> hydrogen sulfide + CO2 [Ogawa 2013, Ogawa 2017]
Metals and ions in Thiobacillus thioparus: Zn2+ (contains a zinc ion in its catalytic site) [Ogawa 2013]
Inhibitors (-) in Thiobacillus thioparus: SCN- (70% and 20% residual activity at 0.01 and 0.1 mM, respectively) [Ogawa 2013]
KM in Thiobacillus thioparus: 0.06 mM for carbonyl sulfide (at pH 8.5 and 30°C) [Ogawa 2013]
kcat in Thiobacillus thioparus: 58 s-1 for carbonyl sulfide (at pH 8.5 and 30°C) [Ogawa 2013]
kcat/KM in Thiobacillus thioparus: 960 mM-1 s-1 for carbonyl sulfide (at pH 8.5 and 30°C) [Ogawa 2013]
Subunits in Thiobacillus thioparus: homotetramer (4 * 27000, SDS-PAGE) [Ogawa 2013]; homotetramer (4 * 23400, calculated from amino acid sequence) [Ogawa 2013]
Crystal structure in Thiobacillus thioparus: enzyme complexed with SCN-, hanging drop vapor diffusion method, using 1.2 M (NH4)2SO4, 0.2 M NaCl, 30% glycerol, 0.1 M Tris-HCl, pH 8.5 [Ogawa 2013]
Cloning in Thiobacillus thioparus: expressed in Escherichia coli BL21(DE3) cells [Ogawa 2013]; expressed in Escherichia coli Rosetta-gami B cells [Ogawa 2017]
Purification in Thiobacillus thioparus: column chromatography [Ogawa 2013]; glutathione-Sepharose column chromatography [Ogawa 2017]
Names used in Thiobacillus thioparus: COSase [Ogawa 2013, Ogawa 2017]

Protein in Acidithiobacillus thiooxidans 2Bp / Acidithiobacillus thiooxidans BBW1 / Acidithiobacillus thiooxidans G8 / Acidithiobacillus thiooxidans S1p / Acidithiobacillus thiooxidans Sts 4-3: studied in [Smeulders 2013]
Natural substrates and products in Acidithiobacillus thiooxidans 2Bp / Acidithiobacillus thiooxidans BBW1 / Acidithiobacillus thiooxidans G8 / Acidithiobacillus thiooxidans S1p / Acidithiobacillus thiooxidans Sts 4-3: carbonyl sulfide + H2O -> hydrogen sulfide + CO2 [Smeulders 2013]
Substrates and products in Acidithiobacillus thiooxidans 2Bp / Acidithiobacillus thiooxidans BBW1 / Acidithiobacillus thiooxidans G8 / Acidithiobacillus thiooxidans S1p / Acidithiobacillus thiooxidans Sts 4-3: carbonyl disulfide + H2O -> carbonyl sulfide + CO2 [Smeulders 2013]; the enzyme cannot convert CO2 to HCO3- [Smeulders 2013]

Protein in Thiobacillus thioparus THI115: cos (H1AAP2) [Ogawa 2013]; studied in [Ogawa 2017]
Natural substrates and products in Thiobacillus thioparus THI115: carbonyl sulfide + H2O -> hydrogen sulfide + CO2 [Ogawa 2013, Ogawa 2017]

References:
[Ogawa 2013] Ogawa, T.; Noguchi, K.; Saito, M.; Nagahata, Y.; Kato, H.; Ohtaki, A.; Nakayama, H.; Dohmae, N.; Matsushita, Y.; Odaka, M.; Yohda, M.; Nyunoya, H.; Katayama, Y. Carbonyl sulfide hydrolase from Thiobacillus thioparus strain THI115 is one of the beta-carbonic anhydrase family enzymes (2013), J. Am. Chem. Soc., 135, 3818-3825 .
[Smeulders 2013] Smeulders, M.J.; Pol, A.; Venselaar, H.; Barends, T.R.; Hermans, J.; Jetten, M.S.; Op den Camp, H.J. Bacterial CS2 hydrolases from Acidithiobacillus thiooxidans strains are homologous to the archaeal catenane CS2 hydrolase (2013), J. Bacteriol., 195, 4046-4056 .
[Ogawa 2017] Ogawa, T.; Hattori, S.; Kamezaki, K.; Kato, H.; Yoshida, N.; Katayama, Y. Isotopic fractionation of sulfur in carbonyl sulfide by carbonyl sulfide hydrolase of Thiobacillus thioparus THI115 (2017), Microbes Environ., 32, 367-375 .